2,5-dichloro-3-(glutathionyl-S-yl)-1,4-benzoquinone
Rattus norvegicus, Comparative Toxicogenomics Database, MeSH C069711

Interactions in context:
- GGT1 protein affects the susceptibility to 2,5-dichloro-3-(glutathionyl-S-yl)-1,4-benzoquinone (PMID 1678558)
